# mRNA interferase MazF
KEGG ortholog K07171
Symbol: mazF, ndoA, chpA
EC: 3.1.-.-

[Functional classification]
KEGG Orthology (KO) > Brite Hierarchies > Protein families: signaling and cellular processes > Prokaryotic defense system
Prokaryotic defense system > Toxin-antitoxin system (TA system) > Type II TA system > MazF-MazE

[Genes in model organisms]
Escherichia coli K-12 MG1655: mazF
Bacillus subtilis subsp. subtilis 168: ndoA
Mycobacterium tuberculosis H37Rv: mazF1, mazF2, mazF3, mazF4, mazF5, mazF6, mazF7, mazF8, mazF9, Rv3098A
Synechocystis sp. PCC 6803: slr7041

[Cross-references]
COG: COG2337

[References]
Zhang Y et al. Insights into the mRNA cleavage mechanism by MazF, an mRNA interferase. J Biol Chem 280:3143-50 (2005) doi:10.1074/jbc.M411811200
Hazan R and Engelberg-Kulka H. Escherichia coli mazEF-mediated cell death as a defense mechanism that inhibits the spread of phage P1. Mol Genet Genomics 272:227-34 (2004) doi:10.1007/s00438-004-1048-y
